MAPK15: pathway-derived functional interactions
Reactome functional interaction network. Organism: Homo sapiens.

MAPK15 acts on [catalysis] ELK1, ELK4, MAPKAPK2, MKNK1, MKNK2, RPS6KA2, RPS6KA6, SPI1, SPIC, STAT1, STAT3, STAT4, STAT5A, STAT5B, STAT6.
MAPK15 is acted on by [catalysis] SNCA.